Adaptive resistance to RAF inhibitors in melanoma
Adaptive resistance to RAF inhibitors in melanoma. Curtis H. Kugel, et al. Pigment Cell Melanoma Res. ;27(6):1032-1038. PMC4212018, F1

(Left) ERK1/2 pathway inhibition by vemurafenib leads to downregulation of DUSP and SPRY proteins. Loss of SPRY results in more efficient NRAS activation leading to a reactivation of the ERK1/2 pathway. This is enhanced by reduced ERK1/2 dephosphorylation resulting from lower levels of DUSP proteins. (Middle) Vemurafenib treatment increases PDGFRβ and ERBB3 leading to activation of the AKT pathway and promoting resistance to ERK1/2 pathway inhibition. (Right) Increased levels of JARID1B and PGC1α following ERK1/2 pathway inhibition leads to a metabolic switch from glycolysis to oxidative phosphorylation promoting resistance to RAF inhibition. Abbreviations used are: EGFR, epidermal growth factor receptor; GRB2, growth factor receptor-bound protein 2; SOS, son of sevenless; NRAS, neuroblastoma RAS viral oncogene homolog; BRAF, v-Raf murine sarcoma viral oncogene homolog B1; CRAF, v-Raf-1 murine leukemia viral oncogene homolog 1; MEK, mitogen-activated protein kinase kinase; ERK, extracellular signal-regulated kinase; DUSP, dual-specificity phosphatase; SPRY, sprouty; PDGFRβ, platelet-derived growth factor receptor, beta polypeptide; ERBB3, v-erb-b2 avian erythroblastic leukemia viral oncogene homolog 3; ERBB2, v-erb-b2 avian erythroblastic leukemia viral oncogene homolog 2; PI-3K, phosphatidylinositol 3-kinase; AKT, v-akt murine thymoma viral oncogene; FOXD3, forkhead box transcription factor D3; JARID1B, lysine-specific demethylase 5B; MITF, microphthalmia-associated transcription factor; PGC1α, peroxisome proliferator-activated receptor gamma coactivator 1 alpha.

Candidate Homo sapiens genes, from OCR of the figure and alias matching: PDGFRB, ERBB2, EGFR, NRAS, GRB2, BRAF, ERBB3, MITF
Candidate Mus musculus genes, from OCR of the figure and alias matching: Pdgfrb, Erbb2, Egfr, Nras, Grb2, Braf, Erbb3, Mitf
